Relations of Homo sapiens CTSL in Comparative Toxicogenomics Database, through Pathway Commons (part 1 of 3)
Gene-to-gene relations here were derived automatically, often by joining two papers through a shared chemical. They need not mean that one gene acts on the other.

CTSL catalyses a step that precedes the step catalysed by AS3MT [PMID 22005461, 22868225, 22955273, 23968587, 25194983, 25349987]; N6AMT1 [PMID 21193388, 23968587].
CTSL changes the state of AAGAB [PMID 23968587, 32406909]; AAMDC [PMID 23968587, 32406909]; AARS1 [PMID 23968587, 32406909]; AARSD1 [PMID 23968587, 32406909]; AASDHPPT [PMID 23968587, 32406909]; ABCA3 [PMID 23968587, 32406909]; ABCA4 [PMID 23968587, 32406909]; ABCC4 [PMID 23968587, 32406909]; ABHD2 [PMID 23968587, 32406909]; ABI3BP [PMID 23968587, 32406909]; ABL2 [PMID 23968587, 32406909]; ABLIM1 [PMID 23968587, 32406909]; ABLIM3 [PMID 23968587, 32406909]; ABRACL [PMID 23968587, 32406909]; ACACA [PMID 23968587, 32406909]; ACACB [PMID 23968587, 32406909]; ACAP2 [PMID 23968587, 32406909]; ACAT1 [PMID 23968587, 32406909]; ACBD5 [PMID 23968587, 32406909]; ACE2 [PMID 19321428, 22816037, 23968587, 32406909, 33774649, 34542788 and 1 more]; ACOD1 [PMID 23968587, 32406909]; ACOT7 [PMID 23968587, 32406909]; ACOT9 [PMID 23968587, 32406909]; ACP1 [PMID 23968587, 32406909]; ACSL4 [PMID 23968587, 32406909].
CTSL changes the state of ACTB [PMID 23968587, 32406909]; ACTL6A [PMID 23968587, 32406909]; ACTN4 [PMID 23968587, 32406909]; ACTR6 [PMID 23968587, 32406909]; ACTR8 [PMID 23968587, 32406909]; ACTRT3 [PMID 23968587, 32406909]; ACVR1 [PMID 23968587, 32406909]; ACYP2 [PMID 23968587, 32406909]; ADAM11 [PMID 23968587, 32406909]; ADAMTS20 [PMID 23968587, 32406909]; ADAMTS6 [PMID 23968587, 32406909]; ADAMTSL3 [PMID 23968587, 32406909]; ADCY7 [PMID 23968587, 32406909]; ADD3 [PMID 23968587, 32406909]; ADGRV1 [PMID 23968587, 32406909]; ADISSP [PMID 23968587, 32406909]; ADK [PMID 23968587, 32406909]; ADM [PMID 23968587, 32406909]; ADM5 [PMID 23968587, 32406909]; ADPRHL1 [PMID 23968587, 32406909]; ADPRM [PMID 23968587, 32406909]; AFAP1 [PMID 23968587, 32406909]; AFDN [PMID 23968587, 32406909]; AFF1 [PMID 23968587, 32406909]; AFF4 [PMID 23968587, 32406909].
CTSL changes the state of AFG1L [PMID 23968587, 32406909]; AFG2A [PMID 23968587, 32406909]; AGO3 [PMID 23968587, 32406909]; AHCTF1 [PMID 23968587, 32406909]; AHCY [PMID 23968587, 32406909]; AHNAK [PMID 23968587, 32406909]; AHNAK2 [PMID 23968587, 32406909]; AIDA [PMID 23968587, 32406909]; AIG1 [PMID 23968587, 32406909]; AK2 [PMID 23968587, 32406909]; AKAP10 [PMID 23968587, 32406909]; AKAP12 [PMID 23968587, 32406909]; AKAP6 [PMID 23968587, 32406909]; AKIRIN2 [PMID 23968587, 32406909]; ALDH3B1 [PMID 23968587, 32406909]; ALDH7A1 [PMID 23968587, 32406909]; ALDH9A1 [PMID 23968587, 32406909]; ALDOA [PMID 23968587, 32406909]; ALKBH7 [PMID 23968587, 32406909]; ALMS1 [PMID 23968587, 32406909]; ALPK1 [PMID 23968587, 32406909]; AMMECR1 [PMID 23968587, 32406909]; AMN1 [PMID 23968587, 32406909]; AMOTL1 [PMID 23968587, 32406909]; AMOTL2 [PMID 23968587, 32406909].
CTSL changes the state of AMZ2 [PMID 23968587, 32406909]; ANAPC1 [PMID 23968587, 32406909]; ANKDD1A [PMID 23968587, 32406909]; ANKEF1 [PMID 23968587, 32406909]; ANKFY1 [PMID 23968587, 32406909]; ANKIB1 [PMID 23968587, 32406909]; ANKRD13C [PMID 23968587, 32406909]; ANKRD28 [PMID 23968587, 32406909]; ANKRD36 [PMID 23968587, 32406909]; ANKRD36B [PMID 23968587, 32406909]; ANKRD50 [PMID 23968587, 32406909]; ANKRD52 [PMID 23968587, 32406909]; ANKS1A [PMID 23968587, 32406909]; ANLN [PMID 23968587, 32406909]; ANO6 [PMID 23968587, 32406909]; ANPEP [PMID 23968587, 32406909]; ANXA4 [PMID 23968587, 32406909]; AP1G1 [PMID 23968587, 32406909]; AP2B1 [PMID 23968587, 32406909]; AP2S1 [PMID 23968587, 32406909]; AP3S1 [PMID 23968587, 32406909]; AP4E1 [PMID 23968587, 32406909]; APBB2 [PMID 23968587, 32406909]; APC [PMID 23968587, 32406909]; APEX1 [PMID 23968587, 32406909].
CTSL changes the state of APOBEC3B [PMID 23968587, 32406909]; APOL2 [PMID 23968587, 32406909]; APOL6 [PMID 23968587, 32406909]; APRT [PMID 23968587, 32406909]; APTX [PMID 23968587, 32406909]; AQR [PMID 23968587, 32406909]; AR [PMID 23968587, 32406909]; ARAP2 [PMID 23968587, 32406909]; ARF3 [PMID 23968587, 32406909]; ARF5 [PMID 23968587, 32406909]; ARFGEF1 [PMID 23968587, 32406909]; ARFGEF2 [PMID 23968587, 32406909]; ARFIP1 [PMID 23968587, 32406909]; ARHGAP11A [PMID 23968587, 32406909]; ARHGAP17 [PMID 23968587, 32406909]; ARHGAP21 [PMID 23968587, 32406909]; ARHGAP26 [PMID 23968587, 32406909]; ARHGAP27P1 [PMID 23968587, 32406909]; ARHGAP29 [PMID 23968587, 32406909]; ARHGAP31 [PMID 23968587, 32406909]; ARHGAP35 [PMID 23968587, 32406909]; ARHGDIB [PMID 23968587, 32406909]; ARHGEF12 [PMID 23968587, 32406909]; ARHGEF28 [PMID 23968587, 32406909]; ARHGEF6 [PMID 23968587, 32406909].
CTSL changes the state of ARHGEF7 [PMID 23968587, 32406909]; ARID1B [PMID 23968587, 32406909]; ARID5B [PMID 23968587, 32406909]; ARIH1 [PMID 23968587, 32406909]; ARL14EPL [PMID 23968587, 32406909]; ARL3 [PMID 23968587, 32406909]; ARL4D [PMID 23968587, 32406909]; ARL6IP1 [PMID 23968587, 32406909]; ARL6IP6 [PMID 23968587, 32406909]; ARPC3 [PMID 23968587, 32406909]; ARPC5L [PMID 23968587, 32406909]; AS3MT [PMID 22955273, 23968587, 25349987]; ASAP1 [PMID 23968587, 32406909]; ASAP2 [PMID 23968587, 32406909]; ASB3 [PMID 23968587, 32406909]; ASB9 [PMID 23968587, 32406909]; ASCC3 [PMID 23968587, 32406909]; ASF1B [PMID 23968587, 32406909]; ASRGL1 [PMID 23968587, 32406909]; ATAD1 [PMID 23968587, 32406909]; ATAD2 [PMID 23968587, 32406909]; ATE1 [PMID 23968587, 32406909]; ATF4 [PMID 23968587, 32406909]; ATF6 [PMID 22959463, 23968587]; ATF7IP [PMID 23968587, 32406909].
CTSL changes the state of ATG12 [PMID 23968587, 32406909]; ATG2B [PMID 23968587, 32406909]; ATG4C [PMID 23968587, 32406909]; ATIC [PMID 23968587, 32406909]; ATM [PMID 23968587, 32406909]; ATOX1 [PMID 23968587, 32406909]; ATP11A [PMID 23968587, 32406909]; ATP11C [PMID 23968587, 32406909]; ATP2B4 [PMID 23968587, 32406909]; ATP2C1 [PMID 23968587, 32406909]; ATP5F1C [PMID 23968587, 32406909]; ATP5F1E [PMID 23968587, 32406909]; ATP5IF1 [PMID 23968587, 32406909]; ATP5MC1 [PMID 23968587, 32406909]; ATP5MC2 [PMID 23968587, 32406909]; ATP5MC3 [PMID 23968587, 32406909]; ATP5ME [PMID 23968587, 32406909]; ATP5MG [PMID 23968587, 32406909]; ATP5MJ [PMID 23968587, 32406909]; ATP5MK [PMID 23968587, 32406909]; ATP5PB [PMID 23968587, 32406909]; ATP5PD [PMID 23968587, 32406909]; ATP5PO [PMID 23968587, 32406909]; ATP6V0C [PMID 23968587, 32406909]; ATP6V1D [PMID 23968587, 32406909].
CTSL changes the state of ATP6V1E1 [PMID 23968587, 32406909]; ATP6V1F [PMID 23968587, 32406909]; ATP8B2 [PMID 23968587, 32406909]; ATP9A [PMID 23968587, 32406909]; ATP9B [PMID 23968587, 32406909]; ATRAID [PMID 23968587, 32406909]; ATRN [PMID 23968587, 32406909]; ATXN10 [PMID 23968587, 32406909]; ATXN1L [PMID 23968587, 32406909]; AURKAIP1 [PMID 23968587, 32406909]; AURKB [PMID 23968587, 32406909]; AVEN [PMID 23968587, 32406909]; AXL [PMID 23968587, 32406909]; AZIN1 [PMID 23968587, 32406909]; B4GALT3 [PMID 23968587, 32406909]; BACH1 [PMID 18550526, 23968587, 32406909]; BAG2 [PMID 23968587, 32406909]; BAHCC1 [PMID 23968587, 32406909]; BAMBI [PMID 23968587, 32406909]; BANF1 [PMID 23968587, 32406909]; BANK1 [PMID 23968587, 32406909]; BAX [PMID 23968587, 32406909]; BCAS2 [PMID 23968587, 32406909]; BCL9 [PMID 23968587, 32406909]; BCLAF1 [PMID 23968587, 32406909].
CTSL changes the state of BCOR [PMID 23968587, 32406909]; BCR [PMID 23968587, 32406909]; BCS1L [PMID 23968587, 32406909]; BET1 [PMID 23968587, 32406909]; BICC1 [PMID 23968587, 32406909]; BICRAL [PMID 23968587, 32406909]; BIRC5 [PMID 23968587, 32406909]; BIRC6 [PMID 23968587, 32406909]; BLM [PMID 23968587, 32406909]; BLOC1S1 [PMID 23968587, 32406909]; BLOC1S3 [PMID 23968587, 32406909]; BLTP1 [PMID 23968587, 32406909]; BLTP3A [PMID 23968587, 32406909]; BLTP3B [PMID 23968587, 32406909]; BMPR2 [PMID 23968587, 32406909]; BMS1P4 [PMID 23968587, 32406909]; BMT2 [PMID 23968587, 32406909]; BNC1 [PMID 23968587, 32406909]; BNIP3 [PMID 23968587, 32406909]; BOD1L1 [PMID 23968587, 32406909]; BOLA3 [PMID 23968587, 32406909]; BPGM [PMID 23968587, 32406909]; BPTF [PMID 23968587, 32406909]; BRCA2 [PMID 23968587, 32406909]; BRD1 [PMID 23968587, 32406909].
CTSL changes the state of BRD8 [PMID 23968587, 32406909]; BRPF3 [PMID 23968587, 32406909]; BRWD3 [PMID 23968587, 32406909]; BST2 [PMID 23968587, 32406909]; BTAF1 [PMID 23968587, 32406909]; BTBD10 [PMID 23968587, 32406909]; BTBD3 [PMID 23968587, 32406909]; BTF3 [PMID 23968587, 32406909]; BTF3L4 [PMID 23968587, 32406909]; BTG1 [PMID 23968587, 32406909]; BUB1B [PMID 23968587, 32406909]; BUB3 [PMID 23968587, 32406909]; BUD23 [PMID 23968587, 32406909]; C3 [PMID 23968587, 32406909]; CAB39 [PMID 23968587, 32406909]; CAB39L [PMID 23968587, 32406909]; CACNA1A [PMID 23968587, 32406909]; CACYBP [PMID 23968587, 32406909]; CALCOCO1 [PMID 23968587, 32406909]; CALM1 [PMID 23968587, 32406909]; CAMK2G [PMID 23968587, 32406909]; CAMSAP2 [PMID 23968587, 32406909]; CAPN2 [PMID 23968587, 32406909]; CAPNS1 [PMID 23968587, 32406909]; CAPRIN1 [PMID 23968587, 32406909].
CTSL changes the state of CAPZA1 [PMID 23968587, 32406909]; CARHSP1 [PMID 23968587, 32406909]; CASK [PMID 23968587, 32406909]; CASP3 [PMID 14674888, 17553788, 20083129, 22387748, 23396362, 23968587 and 3 more]; CASP7 [PMID 22387748, 23968587]; CASP9 [PMID 17553788, 22387748, 23968587]; CAST [PMID 23968587, 32406909]; CATSPERZ [PMID 23968587, 32406909]; CAV1 [PMID 23968587, 32406909]; CAVIN4 [PMID 23968587, 32406909]; CBFB [PMID 23968587, 32406909]; CBL [PMID 23968587, 32406909]; CBLB [PMID 23968587, 32406909]; CBLL1 [PMID 23968587, 32406909]; CBR1 [PMID 23968587, 32406909]; CBS [PMID 23968587, 32406909]; CBX7 [PMID 23968587, 32406909]; CBY1 [PMID 23968587, 32406909]; CCDC115 [PMID 23968587, 32406909]; CCDC117 [PMID 23968587, 32406909]; CCDC127 [PMID 23968587, 32406909]; CCDC167 [PMID 23968587, 32406909]; CCDC169 [PMID 23968587, 32406909]; CCDC28A [PMID 23968587, 32406909]; CCDC34 [PMID 23968587, 32406909].
CTSL changes the state of CCDC43 [PMID 23968587, 32406909]; CCDC59 [PMID 23968587, 32406909]; CCDC69 [PMID 23968587, 32406909]; CCDC90B [PMID 23968587, 32406909]; CCDC93 [PMID 23968587, 32406909]; CCL26 [PMID 23968587, 32406909]; CCNA2 [PMID 23968587, 32406909]; CCNB2 [PMID 23968587, 32406909]; CCND3 [PMID 23968587, 32406909]; CCNDBP1 [PMID 23968587, 32406909]; CCNH [PMID 23968587, 32406909]; CCNYL2 [PMID 23968587, 32406909]; CCP110 [PMID 23968587, 32406909]; CCSAP [PMID 23968587, 32406909]; CCSER2 [PMID 23968587, 32406909]; CCT2 [PMID 23968587, 32406909]; CCT4 [PMID 23968587, 32406909]; CCT5 [PMID 23968587, 32406909]; CCT7 [PMID 23968587, 32406909]; CCT8 [PMID 23968587, 32406909]; CD24 [PMID 23968587, 32406909]; CD2AP [PMID 23968587, 32406909]; CDA [PMID 23968587, 32406909]; CDAN1 [PMID 23968587, 32406909]; CDC14A [PMID 23968587, 32406909].
CTSL changes the state of CDC14B [PMID 23968587, 32406909]; CDC20 [PMID 23968587, 32406909]; CDC42 [PMID 23968587, 32406909]; CDC42BPA [PMID 23968587, 32406909]; CDC42BPB [PMID 23968587, 32406909]; CDC42EP3 [PMID 23968587, 32406909]; CDC42EP4 [PMID 23968587, 32406909]; CDC45 [PMID 23968587, 32406909]; CDCA2 [PMID 23968587, 32406909]; CDCA5 [PMID 23968587, 32406909]; CDCA8 [PMID 23968587, 32406909]; CDH1 [PMID 23968587, 31773452]; CDH8 [PMID 23968587, 32406909]; CDK12 [PMID 23968587, 32406909]; CDK14 [PMID 23968587, 32406909]; CDK17 [PMID 23968587, 32406909]; CDK2AP1 [PMID 23968587, 32406909]; CDK2AP2 [PMID 23968587, 32406909]; CDK5 [PMID 23968587, 32406909]; CDK5R1 [PMID 18242949, 23968587]; CDK5RAP2 [PMID 23968587, 32406909]; CDK6 [PMID 23968587, 32406909]; CDK9 [PMID 23968587, 32406909]; CDKL5 [PMID 23968587, 32406909]; CDKN1A [PMID 23968587, 32406909].
CTSL changes the state of CDKN2A [PMID 23968587, 32406909]; CDKN2AIPNL [PMID 23968587, 32406909]; CDKN2C [PMID 23968587, 32406909]; CDKN3 [PMID 23968587, 32406909]; CEBPB [PMID 16008523, 23968587]; CEBPG [PMID 23968587, 32406909]; CELSR1 [PMID 23968587, 32406909]; CENPA [PMID 23968587, 32406909]; CENPE [PMID 23968587, 32406909]; CENPF [PMID 23968587, 32406909]; CENPH [PMID 23968587, 32406909]; CENPL [PMID 23968587, 32406909]; CENPW [PMID 23968587, 32406909]; CEP112 [PMID 23968587, 32406909]; CEP120 [PMID 23968587, 32406909]; CEP135 [PMID 23968587, 32406909]; CEP152 [PMID 23968587, 32406909]; CEP170 [PMID 23968587, 32406909]; CEP192 [PMID 23968587, 32406909]; CEP20 [PMID 23968587, 32406909]; CEP250 [PMID 23968587, 32406909]; CEP350 [PMID 23968587, 32406909]; CEP44 [PMID 23968587, 32406909]; CEP83 [PMID 23968587, 32406909]; CEP97 [PMID 23968587, 32406909].
CTSL changes the state of CERK [PMID 23968587, 32406909]; CERS6 [PMID 23968587, 32406909]; CERT1 [PMID 23968587, 32406909]; CETN2 [PMID 23968587, 32406909]; CETN3 [PMID 23968587, 32406909]; CFAP20 [PMID 23968587, 32406909]; CFAP97 [PMID 23968587, 32406909]; CGNL1 [PMID 23968587, 32406909]; CGRRF1 [PMID 23968587, 32406909]; CH25H [PMID 23968587, 32406909]; CHAC1 [PMID 23968587, 32406909]; CHASERR [PMID 23968587, 32406909]; CHCHD1 [PMID 23968587, 32406909]; CHCHD2 [PMID 23968587, 32406909]; CHCHD3 [PMID 23968587, 32406909]; CHCHD4 [PMID 23968587, 32406909]; CHCHD5 [PMID 23968587, 32406909]; CHD2 [PMID 23968587, 32406909]; CHD3 [PMID 23968587, 32406909]; CHD6 [PMID 23968587, 32406909]; CHD8 [PMID 23968587, 32406909]; CHD9 [PMID 23968587, 32406909]; CHFR [PMID 23968587, 32406909]; CHM [PMID 23968587, 32406909]; CHMP5 [PMID 23968587, 32406909].
CTSL changes the state of CHN1 [PMID 23968587, 32406909]; CHORDC1 [PMID 23968587, 32406909]; CHP1 [PMID 23968587, 32406909]; CHRDL1 [PMID 23968587, 32406909]; CHST11 [PMID 23968587, 32406909]; CHTF18 [PMID 23968587, 32406909]; CHUK [PMID 23968587, 33097607]; CIAO2A [PMID 23968587, 32406909]; CIAO2B [PMID 23968587, 32406909]; CIART [PMID 23968587, 32406909]; CIR1 [PMID 23968587, 32406909]; CIT [PMID 23968587, 32406909]; CITED2 [PMID 23968587, 32406909]; CKAP2L [PMID 23968587, 32406909]; CKAP5 [PMID 23968587, 32406909]; CKLF [PMID 23968587, 32406909]; CKS1B [PMID 23968587, 32406909]; CKS2 [PMID 23968587, 32406909]; CLASP1 [PMID 23968587, 32406909]; CLASP2 [PMID 23968587, 32406909]; CLDN14 [PMID 23968587, 32406909]; CLDN3 [PMID 23968587, 32406909]; CLEC11A [PMID 23968587, 32406909]; CLEC2B [PMID 23968587, 32406909]; CLIC1 [PMID 23968587, 32406909].
CTSL changes the state of CLIC4 [PMID 23968587, 32406909]; CLIP1 [PMID 23968587, 32406909]; CLIP2 [PMID 23968587, 32406909]; CLNS1A [PMID 23968587, 32406909]; CLPP [PMID 23968587, 32406909]; CLPX [PMID 23968587, 32406909]; CLTA [PMID 23968587, 32406909]; CLTB [PMID 23968587, 32406909]; CLTC [PMID 23968587, 32406909]; CLTRN [PMID 23968587, 32406909]; CMC1 [PMID 23968587, 32406909]; CMSS1 [PMID 23968587, 32406909]; CNBP [PMID 23968587, 32406909]; CNIH4 [PMID 23968587, 32406909]; CNKSR3 [PMID 23968587, 32406909]; CNOT1 [PMID 23968587, 32406909]; CNOT2 [PMID 23968587, 32406909]; CNOT6 [PMID 23968587, 32406909]; CNOT9 [PMID 23968587, 32406909]; CNRIP1 [PMID 23968587, 32406909]; CNST [PMID 23968587, 32406909]; COA1 [PMID 23968587, 32406909]; COA4 [PMID 23968587, 32406909]; COA8 [PMID 23968587, 32406909]; COG2 [PMID 23968587, 32406909].
CTSL changes the state of COG3 [PMID 23968587, 32406909]; COG6 [PMID 23968587, 32406909]; COL12A1 [PMID 23968587, 32406909]; COL27A1 [PMID 23968587, 32406909]; COL3A1 [PMID 23968587, 32406909]; COL4A1 [PMID 23968587, 32406909]; COL5A1 [PMID 23968587, 32406909]; COL5A2 [PMID 23968587, 32406909]; COL6A3 [PMID 23968587, 32406909]; COMMD1 [PMID 23968587, 32406909]; COMMD10 [PMID 23968587, 32406909]; COMMD4 [PMID 23968587, 32406909]; COMMD6 [PMID 23968587, 32406909]; COMMD9 [PMID 23968587, 32406909]; COPB1 [PMID 23968587, 32406909]; COPRS [PMID 23968587, 32406909]; COPS4 [PMID 23968587, 32406909]; COPS6 [PMID 23968587, 32406909]; COPS8 [PMID 23968587, 32406909]; COPS9 [PMID 23968587, 32406909]; COPZ1 [PMID 23968587, 32406909]; COQ10B [PMID 23968587, 32406909]; COQ2 [PMID 23968587, 32406909]; COQ3 [PMID 23968587, 32406909]; COQ5 [PMID 23968587, 32406909].
CTSL changes the state of COTL1 [PMID 23968587, 32406909]; COX14 [PMID 23968587, 32406909]; COX16 [PMID 23968587, 32406909]; COX4I1 [PMID 23968587, 32406909]; COX5A [PMID 23968587, 32406909]; COX5B [PMID 23968587, 32406909]; COX6A1 [PMID 23968587, 32406909]; COX6B1 [PMID 23968587, 32406909]; COX6C [PMID 23968587, 32406909]; COX7A2 [PMID 23968587, 32406909]; COX7A2L [PMID 23968587, 32406909]; COX7B [PMID 23968587, 32406909]; COX7C [PMID 23968587, 32406909]; COX8A [PMID 23968587, 32406909]; CPEB2 [PMID 23968587, 32406909]; CPEB3 [PMID 23968587, 32406909]; CPEB4 [PMID 23968587, 32406909]; CPLANE1 [PMID 23968587, 32406909]; CPS1 [PMID 23968587, 32406909]; CPSF1 [PMID 23968587, 32406909]; CPSF2 [PMID 23968587, 32406909]; CPSF3 [PMID 23968587, 32406909]; CRAMP1 [PMID 23968587, 32406909]; CREB1 [PMID 23968587, 32406909]; CREB3L2 [PMID 23968587, 32406909].
CTSL changes the state of CREB5 [PMID 23968587, 32406909]; CREBBP [PMID 20199942, 23968587, 32406909, 33097607]; CREBRF [PMID 23968587, 32406909]; CRIP2 [PMID 23968587, 32406909]; CRIPT [PMID 23968587, 32406909]; CRYL1 [PMID 23968587, 32406909]; CRYZL1 [PMID 23968587, 32406909]; CSE1L [PMID 23968587, 32406909]; CSNK1E [PMID 23968587, 29109149]; CSNK1G3 [PMID 23968587, 32406909]; CSNK2B [PMID 23968587, 32406909]; CSRNP3 [PMID 23968587, 32406909]; CSRP2 [PMID 23968587, 32406909]; CSTF1 [PMID 23968587, 32406909]; CTBP2 [PMID 23968587, 32406909]; CTCF [PMID 23968587, 32406909]; CTDSPL2 [PMID 23968587, 32406909]; CTNNB1 [PMID 23968587, 32406909]; CTTNBP2NL [PMID 23968587, 32406909]; CUEDC2 [PMID 23968587, 32406909]; CUL2 [PMID 23968587, 32406909]; CUL3 [PMID 23968587, 32406909]; CUL5 [PMID 23968587, 32406909]; CUL9 [PMID 23968587, 32406909]; CUX1 [PMID 23968587, 32406909].
CTSL changes the state of CWC22 [PMID 23968587, 32406909]; CWC27 [PMID 23968587, 32406909]; CWF19L1 [PMID 23968587, 32406909]; CXCL1; CXCL10; CXCL11; CXCL2; CXCL8 [PMID 23968587, 25680285]; CYC1 [PMID 23968587, 32406909]; CYCS [PMID 17553788, 23968587]; CYFIP1 [PMID 23968587, 32406909]; CYP26B1 [PMID 23968587, 32406909]; CYSTM1 [PMID 23968587, 32406909]; CYTH3 [PMID 23968587, 32406909]; CYTOR [PMID 23968587, 32406909]; DAAM1 [PMID 23968587, 32406909]; DANCR [PMID 23968587, 32406909]; DAPK1 [PMID 23968587, 30177839]; DARS1-AS1 [PMID 23968587, 32406909]; DBF4 [PMID 23968587, 32406909]; DBI [PMID 23968587, 32406909]; DBT [PMID 23968587, 32406909]; DCAKD [PMID 23968587, 32406909]; DCK [PMID 23968587, 32406909]; DCP2 [PMID 23968587, 32406909].
CTSL changes the state of DCTN3 [PMID 23968587, 32406909]; DCTN5 [PMID 23968587, 32406909]; DCTPP1 [PMID 23968587, 32406909]; DCUN1D5 [PMID 23968587, 32406909]; DDHD1 [PMID 23968587, 32406909]; DDIT3 [PMID 23968587, 32406909]; DDIT4 [PMID 16008523, 23968587]; DDT [PMID 23968587, 32406909]; DDX1 [PMID 23968587, 32406909]; DDX17 [PMID 23968587, 32406909]; DDX3X [PMID 23968587, 32406909]; DDX42 [PMID 23968587, 32406909]; DDX5 [PMID 23968587, 32406909]; DDX60 [PMID 23968587, 32406909]; DDX60L [PMID 23968587, 32406909]; DECR1 [PMID 23968587, 32406909]; DENND5A [PMID 23968587, 32406909]; DERA [PMID 23968587, 32406909]; DFFA [PMID 23968587, 32406909]; DGKA [PMID 23968587, 32406909]; DGKH [PMID 23968587, 32406909]; DGUOK [PMID 23968587, 32406909]; DHRS2 [PMID 23968587, 32406909]; DHX15 [PMID 23968587, 32406909]; DIABLO [PMID 23968587, 32406909].
CTSL changes the state of DIAPH2 [PMID 23968587, 32406909]; DICER1 [PMID 23968587, 32406909]; DIP2A [PMID 23968587, 32406909]; DIP2B [PMID 23968587, 32406909]; DLAT [PMID 23968587, 32406909]; DLG1 [PMID 23968587, 32406909]; DLG5 [PMID 23968587, 32406909]; DLGAP1-AS2 [PMID 23968587, 32406909]; DLST [PMID 23968587, 32406909]; DMAC1 [PMID 23968587, 32406909]; DMAC2 [PMID 23968587, 32406909]; DMD [PMID 23968587, 32406909]; DNA2 [PMID 23968587, 32406909]; DNAAF10 [PMID 23968587, 32406909]; DNAH1 [PMID 23968587, 32406909]; DNAJB1 [PMID 23968587, 32406909]; DNAJB14 [PMID 23968587, 32406909]; DNAJC13 [PMID 23968587, 32406909]; DNAL1 [PMID 23968587, 32406909]; DNM2 [PMID 23968587, 32406909]; DNMBP [PMID 23968587, 32406909]; DNMT3B [PMID 23968587, 32406909]; DOCK1 [PMID 23968587, 32406909]; DOCK10 [PMID 23968587, 32406909]; DOCK11 [PMID 23968587, 32406909].
CTSL changes the state of DOCK4 [PMID 23968587, 32406909]; DOCK5 [PMID 23968587, 32406909]; DOCK6 [PMID 23968587, 32406909]; DOCK7 [PMID 23968587, 32406909]; DOCK9 [PMID 23968587, 32406909]; DOP1B [PMID 23968587, 32406909]; DPCD [PMID 23968587, 32406909]; DPP8 [PMID 23968587, 32406909]; DPP9 [PMID 23968587, 32406909]; DPY19L4 [PMID 23968587, 32406909]; DPY30 [PMID 23968587, 32406909]; DRG1 [PMID 23968587, 32406909]; DROSHA [PMID 23968587, 32406909]; DST [PMID 23968587, 32406909]; DSTN [PMID 23968587, 32406909]; DSTYK [PMID 23968587, 32406909]; DTD1 [PMID 23968587, 32406909]; DTWD1 [PMID 23968587, 32406909]; DTYMK [PMID 23968587, 32406909]; DUSP1 [PMID 23968587, 32406909]; DUT [PMID 23968587, 32406909]; DYNC1H1 [PMID 23968587, 32406909]; DYNC1LI1 [PMID 23968587, 32406909]; DYNC1LI2 [PMID 23968587, 32406909]; DYNLL1 [PMID 23968587, 32406909].
CTSL changes the state of DYNLRB1 [PMID 23968587, 32406909]; DYRK1A [PMID 23968587, 32406909]; DYRK2 [PMID 23968587, 32406909]; DYSF [PMID 23968587, 32406909]; DZIP1L [PMID 23968587, 32406909]; E2F7 [PMID 23968587, 32406909]; E2F8 [PMID 23968587, 32406909]; EBP [PMID 23968587, 32406909]; ECHS1 [PMID 23968587, 32406909]; ECI2 [PMID 23968587, 32406909]; ECPAS [PMID 23968587, 32406909]; ECT2 [PMID 23968587, 32406909]; EEA1 [PMID 23968587, 32406909]; EEF1A1 [PMID 23968587, 32406909]; EEF1B2 [PMID 23968587, 32406909]; EEF1G [PMID 23968587, 32406909]; EEIG1 [PMID 23968587, 32406909]; EFEMP1 [PMID 22872678, 23968587]; EFHD2 [PMID 23968587, 32406909]; EFR3A [PMID 23968587, 32406909]; EGF [PMID 23968587, 31773452]; EGFR [PMID 23968587, 32406909]; EGR1 [PMID 23968587, 32406909]; EHMT1 [PMID 23968587, 32406909]; EIF1 [PMID 23968587, 32406909].
CTSL changes the state of EIF1AY [PMID 23968587, 32406909]; EIF1B [PMID 23968587, 32406909]; EIF2AK2 [PMID 23968587, 32406909]; EIF2D [PMID 23968587, 32406909]; EIF2S1 [PMID 23968587, 32406909]; EIF2S2 [PMID 23968587, 32406909]; EIF3A [PMID 23968587, 32406909]; EIF3E [PMID 23968587, 32406909]; EIF3F [PMID 23968587, 32406909]; EIF3G [PMID 23968587, 32406909]; EIF3I [PMID 23968587, 32406909]; EIF3K [PMID 23968587, 32406909]; EIF3L [PMID 23968587, 32406909]; EIF3M [PMID 23968587, 32406909]; EIF4E [PMID 12781867, 23968587]; EIF4E3 [PMID 23968587, 32406909]; EIF4EBP1 [PMID 23968587, 32406909]; EIF4G1 [PMID 12781867, 23968587, 32406909]; EIF4G3 [PMID 23968587, 32406909]; EIF4H [PMID 23968587, 32406909]; EIF5A [PMID 23968587, 32406909]; EIF6 [PMID 23968587, 32406909]; EIPR1 [PMID 23968587, 32406909]; ELF1 [PMID 23968587, 32406909]; ELK1 [PMID 16008523, 23968587].
CTSL changes the state of ELK3 [PMID 23968587, 32406909]; ELL2 [PMID 23968587, 32406909]; ELOB [PMID 23968587, 32406909]; ELOC [PMID 23968587, 32406909]; EMC2 [PMID 23968587, 32406909]; EMC7 [PMID 23968587, 32406909]; EMD [PMID 23968587, 32406909]; EMG1 [PMID 23968587, 32406909]; EML1 [PMID 23968587, 32406909]; EMP2 [PMID 23968587, 32406909]; EMSY [PMID 23968587, 32406909]; ENAH [PMID 23968587, 32406909]; ENO1 [PMID 23968587, 32406909]; ENSA [PMID 23968587, 32406909]; ENY2 [PMID 23968587, 32406909]; EP300 [PMID 23968587, 32406909, 33097607]; EP400 [PMID 23968587, 32406909]; EPB41L3 [PMID 23968587, 32406909]; EPB41L4A-AS1 [PMID 23968587, 32406909]; EPB41L5 [PMID 23968587, 32406909]; EPC2 [PMID 23968587, 32406909]; EPCIP [PMID 23968587, 32406909]; EPG5 [PMID 23968587, 32406909]; EPHA4 [PMID 23968587, 32406909]; EPRS1 [PMID 23968587, 32406909].
CTSL changes the state of ERAL1 [PMID 23968587, 32406909]; ERC1 [PMID 23968587, 32406909]; ERCC6 [PMID 23968587, 32406909]; ERCC6L [PMID 23968587, 32406909]; ERG28 [PMID 23968587, 32406909]; ERH [PMID 23968587, 32406909]; ERI3 [PMID 23968587, 32406909]; ERMP1 [PMID 23968587, 32406909]; ERN1 [PMID 23968587, 32406909]; ERP29 [PMID 23968587, 32406909]; ESCO1 [PMID 23968587, 32406909]; ESCO2 [PMID 23968587, 32406909]; ESD [PMID 23968587, 32406909]; ESPL1 [PMID 23968587, 32406909]; ESR1 [PMID 11014213, 15963345, 23968587]; ESYT1 [PMID 23968587, 32406909]; ETFA [PMID 23968587, 32406909]; ETFB [PMID 23968587, 32406909]; ETS1 [PMID 23968587, 30177839]; ETS2 [PMID 23968587, 32406909]; ETV1 [PMID 23968587, 32406909]; ETV3 [PMID 23968587, 32406909]; ETV5 [PMID 23968587, 32406909]; EVA1A [PMID 23968587, 32406909]; EVA1B [PMID 23968587, 32406909].
CTSL changes the state of EVC [PMID 23968587, 32406909]; EVPL [PMID 23968587, 32406909]; EXOC2 [PMID 23968587, 32406909]; EXOC4 [PMID 23968587, 32406909]; EXOC6B [PMID 23968587, 32406909]; EXOSC1 [PMID 23968587, 32406909]; EXOSC8 [PMID 23968587, 32406909]; EYA1 [PMID 23968587, 32406909]; EYA4 [PMID 23968587, 32406909]; FABP4 [PMID 23968587, 32406909]; FABP5 [PMID 23968587, 32406909]; FAM120A [PMID 23968587, 32406909]; FAM13B [PMID 23968587, 32406909]; FAM162A [PMID 23968587, 32406909]; FAM168A [PMID 23968587, 32406909]; FAM20B [PMID 23968587, 32406909]; FAM210A [PMID 23968587, 32406909]; FAM210B [PMID 23968587, 32406909]; FAM220A [PMID 23968587, 32406909]; FAM53B [PMID 23968587, 32406909]; FAM83D [PMID 23968587, 32406909]; FAM86DP [PMID 23968587, 32406909]; FAM86EP [PMID 23968587, 32406909]; FAM91A1 [PMID 23968587, 32406909]; FANCD2 [PMID 23968587, 32406909].
CTSL changes the state of FANCI [PMID 23968587, 32406909]; FANCL [PMID 23968587, 28535027]; FAR1 [PMID 23968587, 32406909]; FARP1 [PMID 23968587, 32406909]; FARSB [PMID 23968587, 32406909]; FAS [PMID 23968587, 32406909]; FASN [PMID 23968587, 32406909]; FAT4 [PMID 23968587, 32406909]; FAU [PMID 23968587, 32406909]; FBF1 [PMID 23968587, 32406909]; FBL [PMID 23968587, 32406909]; FBN1 [PMID 23968587, 32406909]; FBN2 [PMID 23968587, 32406909]; FBRSL1 [PMID 23968587, 32406909]; FBXL20 [PMID 23968587, 32406909]; FBXO42 [PMID 23968587, 32406909]; FBXW11 [PMID 23968587, 32406909]; FBXW8 [PMID 23968587, 32406909]; FCGBP [PMID 23968587, 32406909]; FCHO2 [PMID 23968587, 32406909]; FCHSD1 [PMID 23968587, 32406909]; FDFT1 [PMID 23968587, 32406909]; FDPS [PMID 23968587, 32406909]; FDX1 [PMID 23968587, 32406909]; FEM1C [PMID 23968587, 32406909].
CTSL changes the state of FEN1 [PMID 23968587, 32406909]; FER [PMID 23968587, 32406909]; FER1L4 [PMID 23968587, 32406909]; FHIP1A [PMID 23968587, 32406909]; FHL2 [PMID 23968587, 32406909]; FIGN [PMID 23968587, 32406909]; FIGNL1 [PMID 23968587, 32406909]; FIS1 [PMID 23968587, 32406909]; FKBP1A [PMID 23968587, 32406909]; FKTN [PMID 23968587, 32406909]; FLNA [PMID 23968587, 32406909]; FLNB [PMID 23968587, 32406909]; FLNC [PMID 23968587, 32406909]; FLYWCH1 [PMID 23968587, 32406909]; FMN2 [PMID 23968587, 32406909]; FMNL2 [PMID 23968587, 32406909]; FMR1 [PMID 23968587, 32406909]; FN1 [PMID 23968587, 32406909]; FN3KRP [PMID 23968587, 32406909]; FNBP1 [PMID 23968587, 32406909]; FNBP1L [PMID 23968587, 32406909]; FNDC11 [PMID 23968587, 32406909]; FNIP1 [PMID 23968587, 32406909]; FOS [PMID 23968587, 32406909]; FOXA1 [PMID 23968587, 32406909].
CTSL changes the state of FOXJ2 [PMID 23968587, 32406909]; FOXK1 [PMID 23968587, 32406909]; FOXN2 [PMID 23968587, 32406909]; FOXO3 [PMID 23968587, 32406909]; FRG1 [PMID 23968587, 32406909]; FRS2 [PMID 23968587, 32406909]; FRYL [PMID 23968587, 32406909]; FSTL3 [PMID 23968587, 32406909]; FTL [PMID 23968587, 32406909]; FUBP3 [PMID 23968587, 32406909]; FUNDC1 [PMID 23968587, 32406909]; FXN [PMID 23968587, 32406909]; G0S2 [PMID 23968587, 32406909]; G2E3 [PMID 23968587, 32406909]; G3BP1 [PMID 23968587, 32406909]; G3BP2 [PMID 23968587, 32406909]; G6PC3 [PMID 23968587, 32406909]; GABARAP [PMID 23968587, 32406909]; GABBR1 [PMID 23968587, 32406909]; GABRA3 [PMID 23968587, 32406909]; GADD45GIP1 [PMID 23968587, 32406909]; GALC [PMID 23968587, 32406909]; GALK2 [PMID 23968587, 32406909]; GAN [PMID 23968587, 32406909]; GAPVD1 [PMID 23968587, 32406909].
CTSL changes the state of GAR1 [PMID 23968587, 32406909]; GAS5 [PMID 23968587, 32406909]; GATA6 [PMID 23968587, 32406909]; GBF1 [PMID 23968587, 32406909]; GCA [PMID 23968587, 32406909]; GCLC [PMID 23968587, 32406909]; GCN1 [PMID 23968587, 32406909]; GDF15 [PMID 23968587, 32406909]; GDI2 [PMID 23968587, 32406909]; GEM [PMID 23968587, 32406909]; GEMIN2 [PMID 23968587, 32406909]; GEMIN6 [PMID 23968587, 32406909]; GFM1 [PMID 23968587, 32406909]; GFPT1 [PMID 23968587, 32406909]; GGCT [PMID 23968587, 32406909]; GGH [PMID 23968587, 32406909]; GHITM [PMID 23968587, 32406909]; GIHCG [PMID 23968587, 32406909]; GINS2 [PMID 23968587, 32406909]; GINS3 [PMID 23968587, 32406909]; GK [PMID 23968587, 32406909]; GLCCI1 [PMID 23968587, 32406909]; GLIPR2 [PMID 23968587, 32406909]; GLIS1 [PMID 23968587, 32406909]; GLO1 [PMID 23968587, 32406909].
CTSL changes the state of GLRX3 [PMID 23968587, 32406909]; GLRX5 [PMID 23968587, 32406909]; GLUD1 [PMID 23968587, 32406909]; GMCL1 [PMID 23968587, 32406909]; GMPPA [PMID 23968587, 32406909]; GNAI2 [PMID 23968587, 32406909]; GNAI3 [PMID 23968587, 32406909]; GNB2 [PMID 23968587, 32406909]; GNE [PMID 23968587, 32406909]; GNG10 [PMID 23968587, 32406909]; GNG11 [PMID 23968587, 32406909]; GNPAT [PMID 23968587, 32406909]; GNPDA1 [PMID 23968587, 32406909]; GNPNAT1 [PMID 23968587, 32406909]; GNPTAB [PMID 23968587, 32406909]; GOLGA3 [PMID 23968587, 32406909]; GOLGA7 [PMID 23968587, 32406909]; GOLGB1 [PMID 23968587, 32406909]; GOLT1B [PMID 23968587, 32406909]; GON4L [PMID 23968587, 32406909]; GORASP2 [PMID 23968587, 32406909]; GOT1 [PMID 23968587, 32406909]; GOT2 [PMID 23968587, 32406909]; GPATCH11 [PMID 23968587, 32406909]; GPATCH8 [PMID 23968587, 32406909].
CTSL changes the state of GPHN [PMID 23968587, 32406909]; GPM6A [PMID 23968587, 32406909]; GPS1 [PMID 23968587, 32406909]; GPSM2 [PMID 23968587, 32406909]; GPT2 [PMID 23968587, 32406909]; GPX1 [PMID 23968587, 32406909]; GPX8 [PMID 23968587, 32406909]; GRAMD1B [PMID 23968587, 32406909]; GRB10 [PMID 23968587, 32406909]; GRB2 [PMID 14674888, 23968587]; GREM1 [PMID 23968587, 32406909]; GRHL1 [PMID 23968587, 32406909]; GRPEL2 [PMID 23968587, 32406909]; GSKIP [PMID 23968587, 32406909]; GSTM3 [PMID 23968587, 32406909]; GSTO1 [PMID 23968587, 32406909]; GSTP1 [PMID 23968587, 32406909]; GSTT1 [PMID 23968587, 32406909]; GSTZ1 [PMID 23968587, 32406909]; GTDC1 [PMID 23968587, 32406909]; GTF2A1 [PMID 23968587, 32406909]; GTF2A2 [PMID 23968587, 32406909]; GTF2B [PMID 23968587, 32406909]; GTF2F2 [PMID 23968587, 32406909]; GTF2H5 [PMID 23968587, 32406909].
CTSL changes the state of GTF3C3 [PMID 23968587, 32406909]; GTPBP1 [PMID 23968587, 32406909]; GUK1 [PMID 23968587, 32406909]; GULP1 [PMID 23968587, 32406909]; GYG1 [PMID 23968587, 32406909]; H1-3 [PMID 23968587, 32406909]; H2AC20 [PMID 23968587, 32406909]; H2ACP1 [PMID 23968587, 32406909]; H2AX [PMID 23968587, 32406909]; H2AZ1 [PMID 23968587, 32406909]; H3-3A [PMID 23968587, 32406909]; H3-3B [PMID 23968587, 32406909]; H4C1 [PMID 23968587, 32406909]; H4C11 [PMID 23968587, 32406909]; H4C12 [PMID 23968587, 32406909]; H4C13 [PMID 23968587, 32406909]; H4C14 [PMID 23968587, 32406909]; H4C15 [PMID 23968587, 32406909]; H4C16 [PMID 23968587, 32406909]; H4C2 [PMID 23968587, 32406909]; H4C3 [PMID 23968587, 32406909]; H4C4 [PMID 23968587, 32406909]; H4C5 [PMID 23968587, 32406909]; H4C6 [PMID 23968587, 32406909]; H4C8 [PMID 23968587, 32406909].
CTSL changes the state of H4C9 [PMID 23968587, 32406909]; HACE1 [PMID 23968587, 32406909]; HAT1 [PMID 23968587, 32406909]; HAUS6 [PMID 23968587, 32406909]; HAUS7 [PMID 23968587, 32406909]; HAX1 [PMID 23968587, 32406909]; HBP1 [PMID 23968587, 32406909]; HBS1L [PMID 23968587, 32406909]; HDAC8 [PMID 23968587, 32406909]; HDDC2 [PMID 23968587, 32406909]; HEATR1 [PMID 23968587, 32406909]; HEATR6 [PMID 23968587, 32406909]; HEBP1 [PMID 23968587, 32406909]; HECTD1 [PMID 23968587, 32406909]; HECTD4 [PMID 23968587, 32406909]; HELB [PMID 23968587, 32406909]; HELZ [PMID 23968587, 32406909]; HELZ2 [PMID 23968587, 32406909]; HERC1 [PMID 23968587, 32406909]; HERC2 [PMID 23968587, 32406909]; HERC5 [PMID 23968587, 32406909]; HES1 [PMID 23968587, 32406909]; HIF1A [PMID 23968587, 32406909]; HIGD2A [PMID 23968587, 32406909]; HIKESHI [PMID 23968587, 32406909].